(S)-mandelate dehydrogenase
KEGG ortholog K15054
Symbol: mdlB
EC: 1.1.99.31

Reactions catalysed
  (S)-4-Hydroxymandelate + Acceptor <=> 4-Hydroxyphenylglyoxylate + Reduced acceptor (R04160)
  (S)-Mandelate + FMN <=> alpha-Oxo-benzeneacetic acid + Reduced FMN (R07664)

Pathways
  Aminobenzoate degradation (map00627)
  Microbial metabolism in diverse environments (map01120)

Functional classification
  Enzymes > 1. Oxidoreductases > 1.1  Acting on the CH-OH group of donors > 1.1.99  With unknown physiological acceptors > 1.1.99.31  (S)-mandelate dehydrogenase

Cross-references
  GO: 0033720

References
  Sukumar N et al. Structure of an active soluble mutant of the membrane-associated (S)-mandelate dehydrogenase. Biochemistry 40:9870-8 (2001) PMID:11502180
